MYOZ3 (Homo sapiens): relations recorded in Comparative Toxicogenomics Database
This database curates links between chemicals and genes. Its gene-to-gene pairs are inferred by rule, often only because both genes are linked to the same chemical, so the cited papers may not show a direct effect.

MYOZ3 has its expression controlled by NOG [PMID 27188386].
MYOZ3 is affected by 2-methylcholine [PMID 21179406]; Arsenic [PMID 25304211]; CGP 52608 [PMID 28238834]; Resveratrol [PMID 23557933]; aristolochic acid A [PMID 33212167]; bisphenol A [PMID 31601247]; dorsomorphin [PMID 27188386]; entinostat [PMID 26272509, 27188386]; fenfluramine [PMID 22140631]; folic acid [PMID 21867686]; pesticide [PMID 30248838]; triclosan [PMID 30510588].
MYOZ3 is in a complex with RORA.